Pathway figure: Glycolytic pathway and relative transcript expression of associated genes in R
Paper: Extracellular Metabolite Profiling in CO2-Fixing Bacterium Rhodobacter sphaeroides Under Autotrophic Conditions. Yu Rim Lee, et al. Metabolites. 2026 Mar;16(3). PMC13027526, F2

Caption: Schematic representation of the glycolytic pathway and relative transcript expression of associated genes in R. sphaeroides under autotrophic conditions. Genes with decreased transcript expression are shown in blue italics, genes with increased expression are shown in red italics, and genes not detected in the transcriptome analysis are shown in black italics. The abbreviations of enzymes are as follows: pgi, phosphoglucose isomerase; pfkB, phosphofructokinase B; cfxA, fructose-bisphosphate aldolase A; cfxB, fructose-bisphosphate aldolase B; fbaB, fructose-bisphosphate aldolase B; gapB, glyceraldehyde-3-phosphate dehydrogenase B; pgk, phosphoglycerate kinase; gpmI, phosphoglycerate mutase I; eno, enolase; pykA, pyruvate kinase A; lctB, lactate dehydrogenase B. Pathway intermediates are abbreviated as follows: G6P, glucose-6-phosphate; F6P, fructose-6-phosphate; F1,6P, fructose-1,6-bisphosphate; G3P, glyceraldehyde-3-phosphate; DHAP, dihydroxyacetone phosphate; 1,3-BPG, 1,3-bisphosphoglycerate; 3-PG, 3-phosphoglycerate; 2-PG, 2-phosphoglycerate; PEP, phosphoenolpyruvate. Arrows indicate the direction of metabolic flux between intermediates
